Pathway figure: LncRNAs-regulated resistance to targeted therapies beyond HER2
Paper: Managing therapeutic resistance in breast cancer: from the lncRNAs perspective. Liyuan Peng, et al. Theranostics. 2020;10(23):10360-10377. PMC7482807, F4
Text mining of the figure suggests these Homo sapiens genes: PTEN, CCAT2, CDK4, CCND1, CDK6, MALAT1, LINC01089, CDC37, CDK2, PHLPP1, PTENP1, HDAC3, XIST, SPEN, EZH2, E2F1

Caption: LncRNAs-regulated resistance to targeted therapies beyond HER2. LncRNAs are emerging as pivotal regulators to mediate therapeutic tolerance to targeted therapies beyond HER2, including inhibitors of PI3K/AKT/mTOR pathway, CDKs and PARP. (A) LncRNAs-mediated resistance to therapies targeting PI3K/AKT/mTOR pathway. LINK-A directly binds to AKT and PIP3 to facilitate the enzymatic activation of AKT, leading to BC resistance to MK2206. AK023948 interacts with DHX9 and p85 to positively regulate AKT. In addition, IL-22-induced HOXB-AS5 expression could activate PI3K. Conversely, PTENP1 sponges miR-20a to release PTEN and negatively regulates PI3K/AKT/mTOR pathway. Furthermore, XIST can sequester HDAC3 to enhance the transcription of PHLPP1 and dephosphorylation of AKT. (B) LncRNAs-mediated resistance to therapies targeting CDKs. Lnc712 activates CDK2 through directly interacting with HSP90 and forming a complex of Lnc712/HSP90/Cdc37. In addition, MALAT1, TUG1, CCAT2 and LINC01089 are associated with the altered function of CDKs and Cyclins, which may be required for the drug resistance to CDK inhibitors in BC cells.
